EC 1.4.1.2: glutamate dehydrogenase (BRENDA) (part 2 of 13)

Protein (continued):
- gdh (A5LH94); Janthinobacterium lividum [Kawakami 2010, Kawakami 2014]
- gdh (A5LH94) (fragment); Janthinobacterium lividum, Janthinobacterium lividum UTB1302 [Kawakami 2007]
- gdh (P24295); [Clostridium] symbiosum [Aghajanian 2003, Griffin 2010, Oliveira 2016, Britton 1995]
- GDH1 (P93541); Solanum lycopersicum [Ferraro 2015]
- GDH1 (Q43314); Arabidopsis thaliana [Grzechowiak 2020]
- GDH1 (Q852M0); Oryza sativa [Abiko 2005]
- GDH2 (A0A1D8PI00) (isoform GDH2); Candida albicans, Candida albicans ATCC MYA-2876 [Han 2019, Silao 2020]
- GDH2 (P33327); Saccharomyces cerevisiae, Saccharomyces cerevisiae ATCC 204508 [Ballester-Tomas 2015, Mara 2018]
- gdh2 (Q0E5H9), gdh1 (Q0E5I0) (gdh2 (Q0E5H9): strain DSMZ 2266T; gdh1 (Q0E5I0): strain DSMZ 2266T); Halobacillus halophilus [Saum 2006]
- gdh2 (Q67C42), gdh1 (Q67C43) (gdh2 (Q67C42): var.Ti68, sense lines S4, S49 and S77 and antisense lines A44, A62, A63, A68 and A69; gdh1 (Q67C43): var.Ti68, sense lines S4, S49 and S77 and antisense lines A44, A62, A63, A68 and A69); Nicotiana tabacum [Purnell 2005]
- gdhX (P29051); Halobacterium salinarum, Halobacterium salinarum NRC-36014 [Munawar 2012]
- gdhX (P29051) (the sequence has errornously been assigned as NADP+-dependent glutamate dehydrogenase in Benachenhou, N., Baldacci, G.: Mol. Gen. Genet, 230, 345-352 (1991)); Halobacterium salinarum [Hayden 2002]
- gdhZ (A0A0H3C571); Caulobacter vibrioides [Beaufay 2015]
- gluD (P27346); Clostridioides difficile [Lyerly 1991]
- GLUD1 (P00366); Bos taurus [Li 2009]
- GLUD1 (Q64H33) (fragment); Chlorocebus sabaeus [Rosso 2008]
- P28997; Peptoniphilus asaccharolyticus [Oliveira 2010, Oliveira 2012]
- Pcal_1031 (A3MUY9); Pyrobaculum calidifontis, Pyrobaculum calidifontis JCM 11548 [Wakamatsu 2013b]
- Q5BU42, Q5BU43, Q5BU44, GDH1 (Q5QDM6) (Q5BU42: glutamate dehydrogenase 2, fragment; European yellow lupine; Q5BU43: European yellow lupine; Q5BU44: fragment; European yellow lupine; GDH1 (Q5QDM6): glutamate dehydrogenase 1, fragment; European yellow lupine); Lupinus luteus [Lehmann 2008]
- Q977U6 (strain R4 (ATCC 33500)); Haloferax mediterranei, Haloferax mediterranei R-4 / ATCC 33500 [Diaz 2006]
- Q9TVN3; Entodinium caudatum [Newbold 2005]
- Q9Y8I4; Pyrobaculum islandicum [Kujo 1999]
- rocG (P39633) (strain ISW1214); Bacillus subtilis, Bacillus subtilis 168 [Khan 2005b]
- SCO2999 (Q8CJY0); Streptomyces coelicolor, Streptomyces coelicolor ATCC BAA-471 [Kim 2016]
- YALI0_E09603g (Q6C6H1) (YALI0_E09603g (Q6C6H1): isoform GDH2); Yarrowia lipolytica, Yarrowia lipolytica CLIB 122 [Trotter 2020]

Reaction and mechanism:
- L-glutamate + H2O + NAD+ = 2-oxoglutarate + NH3 + NADH + H+ (NAD+ binds first followed by L-glutamate); Lupinus luteus [Stone 1980]
- L-glutamate + H2O + NAD+ = 2-oxoglutarate + NH3 + NADH + H+ (bi uni uni ping-pong addition sequence); Chlorella sorokiniana [Meredith 1978]
- L-glutamate + H2O + NAD+ = 2-oxoglutarate + NH3 + NADH + H+ (formation of an enzyme-NAD-oxoglutarate dead end complex); Lupinus luteus [Stone 1980]
- L-glutamate + H2O + NAD+ = 2-oxoglutarate + NH3 + NADH + H+ (fully ordered reaction mechanism); Lupinus luteus [Stone 1980]
- L-glutamate + H2O + NAD+ = 2-oxoglutarate + NH3 + NADH + H+ (partially random mechanism); Pisum sativum [Garland 1977]

Natural substrates and products:
- in yeast, NADP+-dependent enzymes, EC 1.4.1.4, encoded by GDH1 and GDH3, are reported to synthesize glutamate from 2-oxtoglutarate, while an NAD+-dependent enzyme, EC 1.4.1.2, encoded by GDH2, catalyzes the reverse reaction. Gdh1p is the primary GDH enzyme and Gdh2p and Gdh3p play evident roles during aerobic glutamate metabolism; Saccharomyces cerevisiae [Tang 2011]
- 2-oxoglutarate + NH3 + NADH -> L-glutamate + H2O + NAD+ (in conjugation with glutamine synthase, the glutamate dehydrogenase plays a major role in controlling the translocation of organic carbon and nitrogen metabolites in both vegetative and reproductive organs. It is possible that the presence of glutamate dehydrogenase in multivesicular bodies within the flower receptacle is important for the recycling of carbon and nitrogen molecules in senescing tissues in which the enzyme is generally induced); Vitis vinifera [Paczek 2002]
- L-glutamate + H2O + NAD+ -> 2-oxoglutarate + NH3 + NADH + H+; Symbiodinium microadriaticum, [Clostridium] symbiosum, Halobacterium salinarum [Dudler 1988, Griffin 2010, Bonete 1996]
- L-glutamate + H2O + NAD+ -> 2-oxoglutarate + NH3 + NADH + H+ (control point for amino acid metabolism); Crithidia fasciculata [Higa 1979]
- L-glutamate + H2O + NAD+ -> 2-oxoglutarate + NH3 + NADH + H+ (primary role in squid mantle muscle is in regulating the catabolism of amino acids for energy production); Doryteuthis pealeii [Storey 1978]
- L-glutamate + H2O + NAD+ -> 2-oxoglutarate + NH3 + NADH + H+ (the enzyme may be linked to oxygen through an electron-transport system); Pseudomonas aeruginosa [Joannou 1992]
- L-glutamate + H2O + NAD+ <=> 2-oxoglutarate + NH3 + NADH + H+; Peptoniphilus asaccharolyticus, Janthinobacterium lividum, Homo sapiens, Bos taurus, [Clostridium] symbiosum, Pyrobaculum islandicum, Halobacterium salinarum, Halobacterium salinarum NRC-36014, Pyrobaculum calidifontis, Pyrobaculum calidifontis JCM 11548, Solanum lycopersicum, Solanum lycopersicum Micro-Tom, Brassica napus, Arabidopsis thaliana, Benjaminiella poitrasii, Saccharomyces cerevisiae, Saccharomyces cerevisiae ATCC 204508, Myriophyllum spicatum, Potamogeton lucens, Yarrowia lipolytica, Yarrowia lipolytica CLIB 122 [Oliveira 2010, Kawakami 2010, Engel 2011, Ohshima 2012, Munawar 2012, Wakamatsu 2013a, Sharkey 2012, Ferraro 2012, Oliveira 2012, BRENDA reference 726044, Watanabe 2011, Fontaine 2013, Pathan 2019, Mara 2018, Xian 2020, Trotter 2020]
- L-glutamate + H2O + NAD+ <=> 2-oxoglutarate + NH3 + NADH + H+ (AtGDH1 activity in the forward reaction (oxidative deamination) is physiologically more relevant due to the high NAD+/NADH ratio in plant mitochondria); Arabidopsis thaliana [Grzechowiak 2020]
- L-glutamate + H2O + NAD+ <=> 2-oxoglutarate + NH3 + NADH + H+ (reaction cycle, specificities of forward and reverse reactions, overview); Mycolicibacterium smegmatis [Harper 2010]
- L-glutamate + H2O + NAD+ => 2-oxoglutarate + NH3 + NADH + H+; Saccharomyces cerevisiae [Tang 2011]

Substrates and products:
- L-alpha-amino-gamma-nitroaminobutyrate deamination at 0.5% the rate of deamination of L-glutamate; [Clostridium] symbiosum [Syed 1991]
- RocG is able to bind to and concomitantly inactivate the activator protein GltC; Bacillus subtilis [Commichau 2007]
- inert reaction with L-glutamine, L-aspartate, L-alanine, L-leucine, L-valine, L-lysine, L-2-aminobutyrate, L-methionine, L-ornithine, L-phenylalanine, L-arginine, L-tryptophan, L-methionine, L-histidine, D-glutamate, and D-aspartate, the enzyme is not active with NADP+; Janthinobacterium lividum, Janthinobacterium lividum UTB1302 [Kawakami 2007]
- no activity with L-aspartate, L-alanine, L-valine and L-serine; Bacillus subtilis, Bacillus subtilis 168 [Khan 2005b]
- no or poor activity with NADP+/NADPH in both reaction directions. The enzyme also shows low activity with L-norvaline, L-2-aminobutyrate, L-valine, L-isoleucine, and L-leucine as substrates for oxidative deamination, and with 2-oxovalerate, 2-oxobutyrate, and 2-oxocaproate, for reducive amination, substrate specificity, overview. No activity with L-2-aminobutyrate, L-valine, L-isoleucine, L-leucine, L-glutamine, L-alanine, L-aspartate, L-cysteine, L-serine, L-lysine, L-phenylalanine, and L-tryptophan, or with 2-oxoisocaproate and pyruvate; Pyrobaculum calidifontis, Pyrobaculum calidifontis JCM 11548 [Wakamatsu 2013a]
- no specificity of wild-type for 2-ketohexonoate; Bacillus subtilis [Khan 2005a]
- 2-oxo-3-methylvalerate + NADPH + NH3 -> L-isoleucine + NADP+ + H2O (very low specificity of wild-type); Bacillus subtilis [Khan 2005a]
- 2-oxo-iso-caproate + NADPH + NH3 -> L-norleucine + NADP+ + H2O (very low specificity of wild-type); Bacillus subtilis [Khan 2005a]
- 2-oxo-iso-valerate + NADPH + NH3 -> L-leucine + NADP+ + H2O (low specificity of wild-type); Bacillus subtilis [Khan 2005a]
- 2-oxobutanoate + NH3 + NADH + H+ <=> L-2-aminobutanoate + H2O + NAD+ (2.7% of the activity with 2-oxoglutarate); Pyrobaculum calidifontis, Pyrobaculum calidifontis JCM 11548 [Wakamatsu 2013b]
- 2-oxobutyrate + NADH + NH3 -> 2-aminobutyrate + NAD+ + H2O (faint specificity); Bacillus subtilis, Bacillus subtilis 168 [Khan 2005b]
- 2-oxocaproate + NH3 + NADH + H+ <=> L-2-aminohexanoate + H2O + NAD+ (1.3% of the activity with 2-oxoglutarate); Pyrobaculum calidifontis [Wakamatsu 2013b]
- 2-oxoglutarate + NADH + NH3 -> L-glutamate + NAD+ + H2O; Rattus norvegicus, Benjaminiella poitrasii, Bos taurus [Lee 2005, Joshi 2009, Zhang 2009]
- 2-oxoglutarate + NADH + NH3 <=> L-glutamate + NAD+ + H2O; Psychrobacter sp., Psychrobacter sp. TAD1, Bacillus subtilis, Bacillus subtilis 168, Entodinium caudatum, [Clostridium] symbiosum [Camardella 2002b, Khan 2005b, Newbold 2005, Sharkey 2009]
- 2-oxoglutarate + NADH + NH3 <=> L-glutamate + NAD+ + H2O (2fold increase in NADH-dependent GDH aminating activity 28 days after flowering); Triticum aestivum [Kichey 2005]
- 2-oxoglutarate + NADPH + NH3 <=> L-glutamate + NADP+ + H2O; Homo sapiens, [Clostridium] symbiosum [Lee 2005, Sharkey 2009]
- 2-oxoglutarate + NADPH + NH3 <=> L-glutamate + NADP+ + H2O (wild-type enzyme highly specific for 2-oxoglutarate); Bacillus subtilis [Khan 2005a]
- 2-oxoglutarate + NH3 + NADH + H+ -> L-glutamate + H2O + NAD+; Virgilia divaricata, Yarrowia lipolytica, Yarrowia lipolytica CLIB 122 [Magadlela 2019, Trotter 2020]
- 2-oxoglutarate + NH3 + NADH + H+ <=> L-glutamate + H2O + NAD+; Pyrobaculum calidifontis, Pyrobaculum calidifontis JCM 11548 [Wakamatsu 2013b]
- 2-oxoglutarate + NH3 + NADH + H+ <=> L-glutamate + H2O + NAD+ (136% of the activtiy with L-glutamate); Benjaminiella poitrasii [Joshi 2013]
- 2-oxoglutarate + NH3 + NADH -> L-glutamate + H2O + NAD+; Vitis vinifera [Paczek 2002]
- 2-oxoglutarate + NH3 + NADH <=> L-glutamate + H2O + NAD+; Cucurbita pepo, Clostridioides difficile, [Clostridium] symbiosum, Alicyclobacillus acidocaldarius, Agaricus bisporus, Laccaria bicolor, Thermus thermophilus, Thermus thermophilus HB8 / ATCC 27634 / DSM 579, Streptomyces clavuligerus, Amphibacillus xylanus, Triticum aestivum, Haloferax mediterranei, Haloferax mediterranei R-4 / ATCC 33500, Phaseolus vulgaris, Nicotiana tabacum [El-Shora 2001, Anderson 1993, Pasquo 1996, Consalvi 1994, Kersten 1999, Garnier 1997, Ruiz 1998, Minambres 2000, Jahns 1996, Kwinta 2006, Diaz 2006, Gupta 2005, Wang 2007b, Masclaux-Daubresse 2006, Purnell 2005]
- 2-oxoglutarate + NH3 + NADH => L-glutamate + H2O + NAD+ (no significant activity of deamination reaction); Salinibacter ruber [Bonete 2003]
- 2-oxoglutarate + NH4+ + NADH -> L-glutamate + NAD+; Benjaminiella poitrasii [Joshi 2013]
- 2-oxoglutarate + NH4+ + NADPH -> L-glutamate + NADP+; Neurospora crassa, Blastocladiella emersonii, Achlya sp. (in: Oomycetes), Cucurbita pepo, Pinus sylvestris, Alicyclobacillus acidocaldarius, Psychrobacter sp., Agaricus bisporus, Pyrococcus sp., Laccaria bicolor, Dictyostelium discoideum, Streptomyces clavuligerus, Streptomyces fradiae, Pyrobaculum islandicum, Bacillus cereus, Peptoniphilus asaccharolyticus, [Clostridium] symbiosum, Bacillus subtilis, Rattus norvegicus, Entodinium caudatum, Aspergillus niger [Smith 1975, El-Shora 2001, Schlee 1994, Consalvi 1994, Camardella 2002a, Kersten 1999, Jongsareejit 1998, Garnier 1997, Pamula 1996, Minambres 2000, Nguyen 1997, Kujo 1998, Jahns 1993, Carrigan 2005, Paradisi 2005a, Khan 2005b, Lee 2005, Newbold 2005, Choudhury 2008, Sharkey 2009]
- 2-oxovalerate + NH3 + NADH + H+ <=> L-valine + H2O + NAD+ (6.6% of the activity with 2-oxoglutarate); Pyrobaculum calidifontis [Wakamatsu 2013b]
- beta-phenylpyruvate + NADPH + NH3 -> L-phenylalanine + NADP+ + H2O (low specificity of wild-type); Bacillus subtilis [Khan 2005a]
- L-2-aminobutanoate + H2O + NAD+ <=> 2-oxobutanoate + NH3 + NADH + H+ (8.4% of the activity with L-glutamate); Pyrobaculum calidifontis, Pyrobaculum calidifontis JCM 11548 [Wakamatsu 2013b]
- L-glutamate + H2O + NAD(P)+ <=> 2-oxoglutarate + NH3 + NAD(P)H; Bacillus cereus, Brassica oleracea [Jahns 1993, Baclayon 2006]
- L-glutamate + H2O + NAD+ -> 2-oxoglutarate + NH3 + NADH; Janthinobacterium lividum, Janthinobacterium lividum UTB1302, Nicotiana tabacum, Solanum lycopersicum, Thermus thermophilus, [Clostridium] symbiosum, Pseudomonas fluorescens [Kawakami 2007, Purnell 2007b, Bolivar 2009, Hamza 2008, Mailloux 2009]

References:
[Smith 1975] Smith, E.L.; Austen, B.M.; Blumenthal, K.M.; Nyc, J.F. Glutamate dehydrogenase (1975), The Enzymes, 3rd Ed. (Boyer, P. D. , ed. ), 11, 293-367.
[Stone 1980] Stone, S.R.; Copeland, L.; Heyde, E. Glutamate dehydrogenase of lupin nodules: kinetics of the deamination reaction (1980), Arch. Biochem. Biophys., 199, 550-559.
[Higa 1979] Higa, A.I.; de Cazzulo, B.M.F.; Cazzulo, J.J. Some properties of the NAD-specific glutamate dehydrogenase from Crithidia fasciculata (1979), J. Gen. Microbiol., 113, 429-432.
[Meredith 1978] Meredith, M.J.; Gronostajski, R.M.; Schmidt, R.R. Physical and kinetic properties of the nicotinamide adenine dinucleotide-specific glutamate dehydrogenase purified from Chlorella sorokiniana (1978), Plant Physiol., 61, 967-974.
[Garland 1977] Garland, W.J.; Dennis, D.T. Steady-state kinetics of glutamate dehydrogenase from Pisum sativum L. mitochondria (1977), Arch. Biochem. Biophys., 182, 614-625.
[Syed 1991] Syed, S.E.H.; Engel, P.C.; Parker, D.M. Functional studies of a glutamate dehydrogenase with known three-dimensional structure: steady-state kinetics of the forward and reverse reactions catalysed by the NAD(+)-dependent glutamate dehydrogenase of Clostridium symbiosum (1991), Biochim. Biophys. Acta, 1115, 123-130.
[Storey 1978] Storey, K.B.; Fields, J.H.A.; Hochachka, P.W. Purification and properties of glutamate dehydrogenase from the mantle muscle of the squid, Loligo pealeii. Role of the enzyme in energy production from amino acids (1978), J. Exp. Zool., 205, 111-118.
[Dudler 1988] Dudler, N.; Miller, D.J. Characterization of two glutamate dehydrogenases from the symbiotic microalga Symbiodinium microadriaticum isolated from the coral Acropora formosa (1988), Mar. Biol., 97, 427-430.
[El-Shora 2001] El-Shora, H.M.; Abo-Kassem, E.M. Kinetic characterization of glutamate dehydrogenase of marrow cotyledons (2001), Plant Sci., 161, 1047-1053.
[Schlee 1994] Schlee, D.; Thoeringer, C.; Tintemann, H. Purification and properties of glutamate dehydrogenase in Scots pine (Pinus sylvestris) needles (1994), Physiol. Plant., 92, 467-472.
[Anderson 1993] Anderson, B.M.; Anderson, C.D.; Van Tassell, R.L.; Lyerly, D.M.; Wilkins, T.D. Purification and characterization of Clostridium difficile glutamate dehydrogenase (1993), Arch. Biochem. Biophys., 300, 483-488.
[Pasquo 1996] Pasquo, A.; Britton, K.L.; Stillman, T.J.; Rice, D.W.; Coelfen, H.; Harding, S.E.; Scandurra, R.; Engel, P.C. Construction of a dimeric form of glutamate dehydrogenase from Clostridium symbiosum by site-directed mutagenesis (1996), Biochim. Biophys. Acta, 1297, 149-158.
[Consalvi 1994] Consalvi, V.; Chiaraluce, R.; Millevoi, S.; Pasquo, A.; Politi, L.; De Rosa, M.; Scandurra, R. NAD-dependent glutamate dehydrogenase from the thermophilic eubacterium Bacillus acidocaldarius (1994), Comp. Biochem. Physiol. B, 109, 691-699.
[Camardella 2002a] Camardella, L.; Di Fraia, R.; Antignani, A.; Ciardiello, M.A.; di Prisco, G.; Coleman, J.K.; Buchon, L.; Guespin, J.; Russell, N.J. The Antarctic Psychrobacter sp. TAD1 has two cold-active glutamate dehydrogenases with different cofactor specificities. Characterisation of the NAD+-dependent enzyme (2002), Comp. Biochem. Physiol. A, 131, 559-567.
[Kersten 1999] Kersten, M.A.S.H.; Muller, Y.; Baars, J.J.P.; Op den Camp, H.J.M.; Van der Drift, C.; Van Griensven, L.J.L.D.; Visser, J.; Schaap, P.J. NAD+-dependent glutamate dehydrogenase of the edible mushroom Agaricus bisporus: biochemical and molecular characterization (1999), Mol. Gen. Genet., 261, 452-462.
[Jongsareejit 1998] Jongsareejit, B.; Fujiwara, S.; Takagi, M.; Imanaka, T. Comparison of two glutamate producing enzymes from the hyperthermophilic archaeon Pyrococcus sp. KOD1 (1998), FEMS Microbiol. Lett., 158, 243-248.
[Garnier 1997] Garnier, A.; Berredjem, A.; Botton, B. Purification and characterization of the NAD-dependent glutamate dehydrogenase in the ectomycorrhizal fungus Laccaria bicolor (Maire) Orton (1997), Fungal Genet. Biol., 22, 168-176.
[Ruiz 1998] Ruiz, J.L.; Ferrer, J.; Camacho, M.; Bonete, M.J. NAD-specific glutamate dehydrogenase from Thermus thermophilus HB8: purification and enzymic properties (1998), FEMS Microbiol. Lett., 159, 15-20.
[Pamula 1996] Pamula, F.; Wheldrake, J.F. Kinetic properties and the mechanism of activation of NAD-dependent glutamate dehydrogenase from Dictyostelium discoideum (1996), Biochem. Mol. Biol. Int., 38, 729-738.
[Minambres 2000] Minambres, B.; Olivera, E.R.; Jensen, R.A.; Luengo, J.M. A new class of glutamate dehydrogenases (GDH) (2000), J. Biol. Chem., 275, 39529-39542.
[Nguyen 1997] Nguyen, K.T.; Nguyen, L.T.; Kopecky, J.; Behal, V. Properties of NAD-dependent glutamate dehydrogenase from the tylosin producer Streptomyces fradiae (1997), Can. J. Microbiol., 43, 1005-1010.
[Jahns 1996] Jahns, T. Unusually stable NAD-specific glutamate dehydrogenase from the alkaliphile Amphibacillus xylanus (1996), Antonie van Leeuwenhoek, 70, 89-95.
[Kujo 1998] Kujo, C.; Ohshima, T. Enzymological characteristics of the hyperthermostable NAD-dependent glutamate dehydrogenase from the archaeon Pyrobaculum islandicum and effects of denaturants and organic solvents (1998), Appl. Environ. Microbiol., 64, 2152-2157.
[Jahns 1993] Jahns, T.; Kaltwasser, H. Properties of the cold-labile NAD+-specific glutamate dehydrogenase from Bacillus cereus DSM 31 (1993), J. Gen. Microbiol., 139, 775-780.
[Camardella 2002b] Camardella, L.; di Fraia, R.; Antignani, A.; Ciardiello, M.A.; di Prisco, G.; Coleman, J.K.; Buchon, L.; Guespin, J.; Russell, N.J. The antarctic Psychrobacter sp. TAD1 has two cold-active glutamate dehydrogenases with different cofactor specificities. Characterisation of the NAD+-dependent enzyme (2002), Comp. Biochem. Physiol. A, 131A, 559-567.
[Hayden 2002] Hayden, B.M.; Bonete, M.J.; Brown, P.E.; Moir, A.J.; Engel, P.C. Glutamate dehydrogenase of Halobacterium salinarum: evidence that the gene sequence currently assigned to the NADP+-dependent enzyme is in fact that of the NAD+-dependent glutamate dehydrogenase (2002), FEMS Microbiol. Lett., 211, 37-41.
[Bonete 2003] Bonete, M.J.; Perez-Pomares, F.; Diaz, S.; Ferrer, J.; Oren, A. Occurrence of two different glutamate dehydrogenase activities in the halophilic bacterium Salinibacter ruber (2003), FEMS Microbiol. Lett., 226, 181-186.
[Carrigan 2005] Carrigan, J.B.; Coughlan, S.; Engel, P.C. Properties of the thermostable glutamate dehydrogenase of the mesophilic anaerobe Peptostreptoccus asaccharolyticus purified by a novel method after over-expression in an Escherichia coli host (2005), FEMS Microbiol. Lett., 244, 53-59.
[Aghajanian 2003] Aghajanian, S.; Hovsepyan, M.; Geoghegan, K.F.; Chrunyk, B.A.; Engel, P.C. A thermally sensitive loop in clostridial glutamate dehydrogenase detected by limited proteolysis (2003), J. Biol. Chem., 278, 1067-1074.
[Paczek 2002] Paczek, V.; Dubois, F.; Sangwan, R.; Morot-Gaudry, J.F.; Roubelakis-Angelakis, K.A.; Hirel, B. Cellular and subcellular localisation of glutamine synthetase and glutamate dehydrogenase in grapes gives new insights on the regulation of carbon and nitrogen metabolism (2002), Planta, 216, 245-254.
[Joannou 1992] Joannou, C.L.; Brown, P.R. NAD-dependent glutamate dehydrogenase from Pseudomonas aeruginosa is a membrane-bound enzyme (1992), FEMS Microbiol. Lett., 69, 205-209.
[Kichey 2005] Kichey, T.; Le Gouis, J.; Sangwan, B.; Hirel, B.; Dubois, F. Changes in the cellular and subcellular localization of glutamine synthetase and glutamate dehydrogenase during flag leaf senescence in wheat (Triticum aestivum L.) (2005), Plant Cell Physiol., 46, 964-974.
[Abiko 2005] Abiko, T.; Obara, M.; Ushioda, A.; Hayakawa, T.; Hodges, M.; Yamaya, T. Localization of NAD-isocitrate dehydrogenase and glutamate dehydrogenase in rice roots: candidates for providing carbon skeletons to NADH-glutamate synthase (2005), Plant Cell Physiol., 46, 1724-1734.
[Kwinta 2006] Kwinta, J.; Kozlik, D. Glutamine synthetase and glutamate dehydrogenase in cadmium-stressed triticale seedlings (2006), Acta Physiol. Plant., 28, 339-347.
[Paradisi 2005a] Paradisi, F.; Dean, J.L.; Geoghegan, K.F.; Engel, P.C. Spontaneous chemical reversion of an active site mutation: deamidation of an asparagine residue replacing the catalytic aspartic acid of glutamate dehydrogenase (2005), Biochemistry, 44, 3636-3643.
[Khan 2005a] Khan, I.H.; Kim, H.; Ashida, H.; Ishikawa, T.; Shibata, H.; Sawa, Y. Altering the substrate specificity of glutamate dehydrogenase from Bacillus subtilis by site-directed mutagenesis (2005), Biosci. Biotechnol. Biochem., 69, 1802-1805.
[Khan 2005b] Khan, M.I.; Ito, K.; Kim, H.; Ashida, H.; Ishikawa, T.; Shibata, H.; Sawa, Y. Molecular properties and enhancement of thermostability by random mutagenesis of glutamate dehydrogenase from Bacillus subtilis (2005), Biosci. Biotechnol. Biochem., 69, 1861-1870.
[Baclayon 2006] Baclayon, D.P.; Matsui, T.; Suzuki, H.; Kosugi, Y. Cloning, sequencing and expression analysis of a cDNA encoding glutamate dehydrogenase gene in broccoli during postharvest senescence (2006), Biotechnology, 5, 118-124.
[Lee 2005] Lee, K.H.; Huh, J.W.; Choi, M.M.; Yoon, S.Y.; Yang, S.J.; Hong, H.N.; Cho, S.W. Regulation of glutamate level in rat brain through activation of glutamate dehydrogenase by Corydalis ternata (2005), Exp. Mol. Med., 37, 371-377.
[Diaz 2006] Diaz, S.; Perez-Pomares, F.; Pire, C.; Ferrer, J.; Bonete, M.J. Gene cloning, heterologous overexpression and optimized refolding of the NAD-glutamate dehydrogenase from Haloferax mediterranei (2006), Extremophiles, 10, 105-115.
[Newbold 2005] Newbold, C.J.; McEwan, N.R.; Calza, R.E.; Chareyron, E.N.; Duval, S.M.; Eschenlauer, S.C.; McIntosh, F.M.; Nelson, N.; Travis, A.J.; Wallace, R.J. An NAD(+)-dependent glutamate dehydrogenase cloned from the ruminal ciliate protozoan, Entodinium caudatum (2005), FEMS Microbiol. Lett., 247, 113-121.
[Gupta 2005] Gupta, P.; Gadre, R. Increase in NADH-glutamate dehydrogenase activity by mercury in excised bean leaf segments (2005), Indian J. Exp. Biol., 43, 824-828.
[Saum 2006] Saum, S.H.; Sydow, J.F.; Palm, P.; Pfeiffer, F.; Oesterhelt, D.; Mueller, V. Biochemical and molecular characterization of the biosynthesis of glutamine and glutamate, two major compatible solutes in the moderately halophilic bacterium Halobacillus halophilus (2006), J. Bacteriol., 188, 6808-6815.
[Wang 2007b] Wang, Z.Q.; Yuan, Y.Z.; Ou, J.Q.; Lin, Q.H.; Zhang, C.F. Glutamine synthetase and glutamate dehydrogenase contribute differentially to proline accumulation in leaves of wheat (Triticum aestivum) seedlings exposed to different salinity (2007), J. Plant Physiol., 164, 695—701.
[Masclaux-Daubresse 2006] Masclaux-Daubresse, C.; Reisdorf-Cren, M.; Pageau, K.; Lelandais, M.; Grandjean, O.; Kronenberger, J.; Valadier, M.H.; Feraud, M.; Jouglet, T.; Suzuki, A. Glutamine synthetase-glutamate synthase pathway and glutamate dehydrogenase play distinct roles in the sink-source nitrogen cycle in tobacco (2006), Plant Physiol., 140, 444-456.
[Purnell 2005] Purnell, M.P.; Skopelitis, D.S.; Roubelakis-Angelakis, K.A.; Botella, J.R. Modulation of higher-plant NAD(H)-dependent glutamate dehydrogenase activity in transgenic tobacco via alteration of beta subunit levels (2005), Planta, 222, 167-180.
[Lehmann 2008] Lehmann, T.; Ratajczak, L. The pivotal role of glutamate dehydrogenase (GDH) in the mobilization of N and C from storage material to asparagine in germinating seeds of yellow lupine (2008), J. Plant Physiol., 165, 149-158.
[Commichau 2007] Commichau, F.M.; Herzberg, C.; Tripal, P.; Valerius, O.; Stuelke, J. A regulatory protein-protein interaction governs glutamate biosynthesis in Bacillus subtilis: the glutamate dehydrogenase RocG moonlights in controlling the transcription factor GltC (2007), Mol. Microbiol., 65, 642-654.
[Rosso 2008] Rosso, L.; Marques, A.C.; Reichert, A.S.; Kaessmann, H. Mitochondrial targeting adaptation of the hominoid-specific glutamate dehydrogenase driven by positive Darwinian selection (2008), PLoS Genet., 4, e1000150.
[Kawakami 2007] Kawakami, R.; Sakuraba, H.; Ohshima, T. Gene cloning and characterization of the very large NAD-dependent L-glutamate dehydrogenase from the psychrophile Janthinobacterium lividum, isolated from cold soil (2007), J. Bacteriol., 189, 5626-5633.
[Purnell 2007b] Purnell, M.P.; Skopelitis, D.S.; Roubelakis-Angelakis, K.A.; Botella, J.R. Modulation of higher-plant NAD(H)-dependent glutamate dehydrogenase activity in transgenic tobacco via alteration of beta subunit levels (2007), Planta, 225, 1325.
[Joshi 2009] Joshi, C.V.; Ghormade, V.; Kunde, P.; Kulkarni, P.; Mamgain, H.; Bhat, S.; Paknikar, K.M.; Deshpande, M.V. Flocculation of dimorphic yeast Benjaminiella poitrasii is altered by modulation of NAD-glutamate dehydrogenase (2009), Biores. Technol., 101, 1393-1395.
[Choudhury 2008] Choudhury, R.; Noor, S.; Varadarajalu, L.; Punekar, N. Delineation of an in vivo inhibitor for Aspergillus glutamate dehydrogenase (2008), Enzyme Microb. Technol., 42, 151-159.
[Bolivar 2009] Bolivar, J.; Mateo, C.; Rocha-Martin, J.; Cava, F.; Berenguer, J.; Fernandez-Lafuente, R.; Guisan, J. The adsorption of multimeric enzymes on very lowly activated supports involves more enzyme subunits: Stabilization of a glutamate dehydrogenase from Thermus thermophilus by immobilization on heterofunctional supports (2009), Enzyme Microb. Technol., 44, 139-144.
[Hamza 2008] Hamza, M.A.; Engel, P.C. Homotropic allosteric control in clostridial glutamate dehydrogenase: different mechanisms for glutamate and NAD+? (2008), FEBS Lett., 582, 1816-1820.
[Zhang 2009] Zhang, Y.; Lu, N.; Gao, Z. Hemin-H2O2-NO2(-) induced protein oxidation and tyrosine nitration are different from those of SIN-1: a study on glutamate dehydrogenase nitrative/oxidative modification (2009), Int. J. Biochem. Cell Biol., 41, 907-915.
[Mailloux 2009] Mailloux, R.J.; Singh, R.; Brewer, G.; Auger, C.; Lemire, J.; Appanna, V.D. alpha-Ketoglutarate dehydrogenase and glutamate dehydrogenase work in tandem to modulate the antioxidant alpha-ketoglutarate during oxidative stress in Pseudomonas fluorescens (2009), J. Bacteriol., 191, 3804-3810.
[Li 2009] Li, M.; Smith, C.J.; Walker, M.T.; Smith, T.J. Novel inhibitors complexed with glutamate dehydrogenase: allosteric regulation by control of protein dynamics (2009), J. Biol. Chem., 284, 22988-23000.
[Sharkey 2009] Sharkey, M.A.; Engel, P.C. Modular coenzyme specificity: a domain-swopped chimera of glutamate dehydrogenase (2009), Proteins, 77, 268-278.
[Oliveira 2010] Oliveira, T.F.; Carrigan, J.B.; Hamza, M.A.; Sharkey, M.A.; Engel, P.C.; Khan, A.R. Crystallization and preliminary structural analyses of glutamate dehydrogenase from Peptoniphilus asaccharolyticus (2010), Acta Crystallogr. Sect. F, 66, 523-526.
[Kawakami 2010] Kawakami, R.; Oyama, M.; Sakuraba, H.; Ohshima, T. The unique kinetic behavior of the very large NAD-dependent glutamate dehydrogenase from Janthinobacterium lividum (2010), Biosci. Biotechnol. Biochem., 74, 884-887.
[Harper 2010] Harper, C.J.; Hayward, D.; Kidd, M.; Wiid, I.; van Helden, P. Glutamate dehydrogenase and glutamine synthetase are regulated in response to nitrogen availability in Myocbacterium smegmatis (2010), BMC Microbiol., 10, 138.
[Griffin 2010] Griffin, J.; Engel, P.C. The -SH protection method for determining accurate K(d) values for enzyme-coenzyme complexes of NAD-dependent glutamate dehydrogenase and engineered mutants: evidence for nonproductive NADPH complexes (2010), Enzyme Res., 2010, 951472.
[Engel 2011] Engel, P.C. Making biochemistry count: life among the amino acid dehydrogenases (2011), Biochem. Soc. Trans., 39, 425-429.
[Ohshima 2012] Ohshima, T. Structural characteristics of active and inactive glutamate dehydrogenases from the hyperthermophile Pyrobaculum islandicum (2012), Biosci. Biotechnol. Biochem., 76, 1601-1610.
[Munawar 2012] Munawar, N.; Engel, P.C. Overexpression in a non-native halophilic host and biotechnological potential of NAD+-dependent glutamate dehydrogenase from Halobacterium salinarum strain NRC-36014 (2012), Extremophiles, 16, 463-476.
[Wakamatsu 2013a] Wakamatsu, T.; Higashi, C.; Ohmori, T.; Doi, K.; Ohshima, T. Biochemical characterization of two glutamate dehydrogenases with different cofactor specificities from a hyperthermophilic archaeon Pyrobaculum calidifontis (2013), Extremophiles, 17, 379-389.
[Sharkey 2012] Sharkey, M.A.; Gori, A.; Capone, M.; Engel, P.C. Reversal of the extreme coenzyme selectivity of Clostridium symbiosum glutamate dehydrogenase (2012), FEBS J., 279, 3003-3009.
[Ferraro 2012] Ferraro, G.; Bortolotti, S.; Mortera, P.; Schlereth, A.; Stitt, M.; Carrari, F.; Kamenetzky, L.; Valle, E.M. Novel glutamate dehydrogenase genes show increased transcript and protein abundances in mature tomato fruits (2012), J. Plant Physiol., 169, 899-907.
[Oliveira 2012] Oliveira, T.; Panjikar, S.; Carrigan, J.B.; Hamza, M.; Sharkey, M.A.; Engel, P.C.; Khan, A.R. Crystal structure of NAD+-dependent Peptoniphilus asaccharolyticus glutamate dehydrogenase reveals determinants of cofactor specificity (2012), J. Struct. Biol., 177, 543-552.
[Tang 2011] Tang, Y.; Sieg, A.; Trotter, P.J. 13C-metabolic enrichment of glutamate in glutamate dehydrogenase mutants of Saccharomyces cerevisiae (2011), Microbiol. Res., 166, 521-530.
[BRENDA reference 726044] BRENDA reference 726044 
[Watanabe 2011] Watanabe, M.; Yumi, O.; Itoh, Y.; Yasuda, K.; Kamachi, K.; Ratcliffe, R.G. Deamination role of inducible glutamate dehydrogenase isoenzyme 7 in Brassica napus leaf protoplasts (2011), Phytochemistry, 72, 587-593.
[Fontaine 2013] Fontaine, J.X.; Terce-Laforgue, T.; Bouton, S.; Pageau, K.; Lea, P.J.; Dubois, F.; Hirel, B. Further insights into the isoenzyme composition and activity of glutamate dehydrogenase in Arabidopsis thaliana (2013), Plant Signal. Behav., 8, e23329.
[Bonete 1996] Bonete, M.J.; Perez-Pomares, F.; Ferrer, J.; Camacho, M.L. NAD-glutamate dehydrogenase from Halobacterium halobium: inhibition and activation by TCA intermediates and amino acids (1996), Biochim. Biophys. Acta, 1289, 14-24.
[Kujo 1999] Kujo, C.; Sakuraba, H.; Nunoura, N.; Ohshima, T. The NAD-dependent glutamate dehydrogenase from the hyperthermophilic archaeon Pyrobaculum islandicum: cloning, sequencing, and expression of the enzyme gene(1) (1999), Biochim. Biophys. Acta, 1434, 365-371.
[Lyerly 1991] Lyerly, D.M.; Barroso, L.A.; Wilkins, T.D. Identification of the latex test-reactive protein of Clostridium difficile as glutamate dehydrogenase (1991), J. Clin. Microbiol., 29, 2639-2642.
[Oliveira 2016] Oliveira, T.; Sharkey, M.; Engel, P.; Khan, A. Crystal structure of a chimaeric bacterial glutamate dehydrogenase (2016), Acta Crystallogr. Sect. F, 72, 462-466 .
[Joshi 2013] Joshi, C.; Pathan, E.; Punekar, N.; Tupe, S.; Kapadnis, B.; Deshpande, M. A biochemical correlate of dimorphism in a zygomycete Benjaminiella poitrasii Characterization of purified NAD-dependent glutamate dehydrogenase, a target for antifungal agents (2013), Antonie van Leeuwenhoek, 104, 25-36 .
[Kim 2016] Kim, S.H.; Kim, B.G. NAD(+)-specific glutamate dehydrogenase (EC.1.4.1.2) in Streptomyces coelicolor; in vivo characterization and the implication for nutrient-dependent secondary metabolism (2016), Appl. Microbiol. Biotechnol., 100, 5527-5536 .
[Kawakami 2014] Kawakami, R.; Sakuraba, H.; Ohshima, T. Identification of catalytic residues of a very large NAD-glutamate dehydrogenase from Janthinobacterium lividum by site-directed mutagenesis (2014), Biosci. Biotechnol. Biochem., 78, 2045-2050 .
[Beaufay 2015] Beaufay, F.; Coppine, J.; Mayard, A.; Laloux, G.; De Bolle, X.; Hallez, R. A NAD-dependent glutamate dehydrogenase coordinates metabolism with cell division in Caulobacter crescentus (2015), EMBO J., 34, 1786-1800 .
[Wakamatsu 2013b] Wakamatsu, T.; Higashi, C.; Ohmori, T.; Doi, K.; Ohshima, T. Biochemical characterization of two glutamate dehydrogenases with different cofactor specificities from a hyperthermophilic archaeon Pyrobaculum calidifontis (2013), Extremophiles, 17, 379-389 .
[Ferraro 2015] Ferraro, G.; DAngelo, M.; Sulpice, R.; Stitt, M.; Valle, E.M. Reduced levels of NADH-dependent glutamate dehydrogenase decrease the glutamate content of ripe tomato fruit but have no effect on green fruit or leaves (2015), J. Exp. Bot., 66, 3381-3389 .
[Ballester-Tomas 2015] Ballester-Tomas, L.; Randez-Gil, F.; Perez-Torrado, R.; Prieto, J.A. Redox engineering by ectopic expression of glutamate dehydrogenase genes links NADPH availability and NADH oxidation with cold growth in Saccharomyces cerevisiae (2015), Microb. Cell Fact., 14, 100 .
[Britton 1995] Britton, K.; Baker, P.; Borges, K.; Engel, P.; Pasquo, A.; Rice, D.; Robb, F.; Scandurra, R.; Stillman, T.; Yip, K. Insights into thermal stability from a comparison of the glutamate dehydrogenases from Pyrococcus furiosus and Thermococcus litoralis (1995), Eur. J. Biochem., 229, 688-695 .
[Pathan 2019] Pathan, E.K.; Ghormade, V.; Panwar, S.L.; Prasad, R.; Deshpande, M.V. Molecular studies of NAD- and NADP-glutamate dehydrogenases decipher the conundrum of yeast-hypha dimorphism in zygomycete Benjaminiella poitrasii (2019), FEMS Yeast Res., 19, foz074 .
[Grzechowiak 2020] Grzechowiak, M.; Sliwiak, J.; Jaskolski, M.; Ruszkowski, M. Structural studies of glutamate dehydrogenase (isoform 1) from Arabidopsis thaliana, an important enzyme at the branch-point between carbon and nitrogen metabolism (2020), Front. Plant Sci., 11, 754 .
[Magadlela 2019] Magadlela, A.; Morcillo, R.; Kleinert, A.; Venter, M.; Steenkamp, E.; Valentine, A. Glutamate dehydrogenase is essential in the acclimation of Virgilia divaricata, a legume indigenous to the nutrient-poor Mediterranean-type ecosystems of the Cape Fynbos (2019), J. Plant Physiol., 243, 153053 .
[Mara 2018] Mara, P.; Fragiadakis, G.S.; Gkountromichos, F.; Alexandraki, D. The pleiotropic effects of the glutamate dehydrogenase (GDH) pathway in Saccharomyces cerevisiae (2018), Microb. Cell Fact., 17, 170 .
[Han 2019] Han, T.; Cannon, R.; Gallo, S.; Villas-Boas, S. A metabolomic study of the effect of Candida albicans glutamate dehydrogenase deletion on growth and morphogenesis (2019), NPJ Biofilms Microbiomes, 5, 13 .
[Silao 2020] Silao, F.G.S.; Ryman, K.; Jiang, T.; Ward, M.; Hansmann, N.; Molenaar, C.; Liu, N.-N.; Chen, C.; Ljungdahl, P.O. Glutamate dehydrogenase (Gdh2)-dependent alkalization is dispensable for escape from macrophages and virulence of Candida albicans (2020), PLoS Pathog., 16, e1008328 .
[Xian 2020] Xian, L.; Zhang, Y.; Cao, Y.; Wan, T.; Gong, Y.; Dai, C.; Ochieng, W.A.; Nasimiyu, A.T.; Li, W.; Liu, F. Glutamate dehydrogenase plays an important role in ammonium detoxification by submerged macrophytes (2020), Sci. Total Environ., 722, 137859 .
[Trotter 2020] Trotter, P.J.; Juco, K.; Le, H.T.; Nelson, K.; Tamayo, L.I.; Nicaud, J.M.; Park, Y.K. Glutamate dehydrogenases in the oleaginous yeast Yarrowia lipolytica (2020), Yeast, 37, 103-115 .